MNXR148915: protopine,NADPH:oxygen oxidoreductase (6-hydroxylating)

Reaction: H(+) (MNXM1) + protopine (MNXM3345) + O2 (MNXM735438) + NADPH (MNXM738702) = 6-hydroxyprotopine (MNXM2955) + NADP(+) (MNXM5) + H2O (WATER)
Mass and charge balanced.
EC numbers: 1.14.13.55 (Transferred entry: 1.14.14.98)

The same reaction in each source database:
- ModelSEED rxn03214 (protopine,NADPH:oxygen oxidoreductase (6-hydroxylating); R04699; protopine 6-hydroxylase; protopine 6-monooxygenase): NADPH + O2 + H+ + Protopine = H2O + NADP + 6-Hydroxyprotopine
- ModelSEED rxn17086 (protopine 6-hydroxylase; 1.14.13.55-RXN.v; protopine 6-monooxygenase; protopine,NADPH:oxygen oxidoreductase (6-hydroxylating)): NADPH + O2 + H+ + Protopine = H2O + NADP + 6-Hydroxyprotopine
